Pathway figure: Hibernating squirrel muscle activates the endurance exercise pathway despite prolonged immobilization
Paper: Hibernating squirrel muscle activates the endurance exercise pathway despite prolonged immobilization. Ran Xu, et al. Exp Neurol. ;247:392-401. PMC3706566, F6
Automatic matches of the figure's words to Homo sapiens gene names (unchecked): NRF1, SIRT1, SIRT3, UCP2, UCP3, MFN2, MFN1, FIS1

Caption: Activation of the PGC1α-mediated endurance pathway contributes to the enhanced mitochondrial biogenesis and Type I fiber switch seen during hibernation.
